growth hormone signaling pathway

Organism: Homo sapiens
Source: BioCarta (as imported by the Pathway Interaction Database) ghpathway

Steps (the source gives no order; links and order are inferred where one step's product is used by another):

Step 1: Complex assembly
Equation: GH (GH1) [extracellular region] + GH R/GH R/JAK2/JAK2 → GH/GH R/GH R/JAK2/JAK2
Where:
  GH R/GH R/JAK2/JAK2 = complex of 2 GH R (GHR), 2 JAK2
  GH/GH R/GH R/JAK2/JAK2 = complex of GH (GH1), 2 GH R (GHR), 2 JAK2
Followed by: step 2, step 4, step 5, step 8, step 9

Step 2
Equation: PLC-gamma (PLCG1) → PLC-gamma (PLCG1) {active}
Catalyst: GH/GH R/GH R/JAK2/JAK2
Followed by: step 3

Step 3
Equation: PIP2 → IP3 + DAG
Catalyst: PLC-gamma (PLCG1) {active}
Followed by: step 11

Step 4
Equation: IRS-1 (IRS1) → IRS-1 (IRS1) {active}
Catalyst: GH/GH R/GH R/JAK2/JAK2
Followed by: step 18

Step 5: Complex assembly
Equation: 2 STAT5 → STAT5/STAT5
Location: cytoplasm
Catalyst: GH/GH R/GH R/JAK2/JAK2
Where:
  STAT5 = any of Stat5a, Stat5b
  STAT5/STAT5 = complex of 2 STAT5 {active}
  STAT5 {active} = any of Stat5a, Stat5b
Followed by: step 6

Step 6: Transport
Equation: STAT5/STAT5 [cytoplasm] → STAT5/STAT5 [nucleus]
Followed by: step 7

Step 7: Gene expression
Activated by: STAT5/STAT5 [nucleus]

Step 8
Equation: GH/GH R/GH R/JAK2/JAK2 → GH/GH R/GH R/JAK2/JAK2 {inactive}
Catalyst: CISH
Where:
  GH/GH R/GH R/JAK2/JAK2 {inactive} = complex of GH (GH1), 2 GH R (GHR), 2 JAK2

Step 9
Equation: GH/GH R/GH R/JAK2/JAK2 → GH/GH R/GH R/JAK2/JAK2 {inactive}
Catalyst: SHP-1 (PTPN6)

Step 10: Transport
Equation: calcium [extracellular region] → calcium [cytoplasm]
Followed by: step 11, step 15

Step 11
Equation: PKC → PKC {active} [cytoplasm]
Catalyst: DAG | calcium [cytoplasm]
Where:
  PKC = any of PKC-alpha (PRKCA), PKC-beta (PRKCB)
  PKC {active} = any of PKC-alpha (PRKCA), PKC-beta (PRKCB)
Followed by: step 12

Step 12: Transport
Equation: PKC {active} [cytoplasm] → PKC {active} [nucleus]
Followed by: step 13

Step 13
Equation: STAT5 → STAT5 {active}
Location: nucleus
Catalyst: PKC {active}
Followed by: step 14

Step 14: Gene expression
Activated by: STAT5 {active} [nucleus]

Step 15: Transport
Equation: calcium [cytoplasm] → calcium [nucleus]

Step 16: Complex assembly
Equation: Insulin [extracellular region] + Insulin Ra/Insulin Ra/Insulin Rb/Insulin Rb → Insulin/Insulin Ra/Insulin Ra/Insulin Rb/Insulin Rb
Where:
  Insulin Ra/Insulin Ra/Insulin Rb/Insulin Rb = complex of 4 Insulin R (INSR)
  Insulin/Insulin Ra/Insulin Ra/Insulin Rb/Insulin Rb = complex of Insulin, 4 Insulin R (INSR)
Followed by: step 17, step 20

Step 17
Equation: IRS-1 (IRS1) → IRS-1 (IRS1) {active}
Catalyst: Insulin/Insulin Ra/Insulin Ra/Insulin Rb/Insulin Rb
Followed by: step 18

Step 18
Equation: PI3K → PI3K {active}
Catalyst: IRS-1 (IRS1) {active}
Where:
  PI3K = complex of PI3K regulatory subunit polypeptide 1 (PIK3R1), phosphatidylinositol-4,5-bisphosphate 3-kinase (PIK3CA)
  PI3K {active} = complex of PI3K regulatory subunit polypeptide 1 (PIK3R1), phosphatidylinositol-4,5-bisphosphate 3-kinase (PIK3CA)
Followed by: step 19

Step 19: Transport
Equation: GLUT4 (SLC2A14) [cytoplasm] → GLUT4 (SLC2A14)
Catalyst: PI3K {active}

Step 20
Equation: SHC/GRB2/SOS-1 → SHC/GRB2/SOS-1 {active}
Catalyst: Insulin/Insulin Ra/Insulin Ra/Insulin Rb/Insulin Rb
Where:
  SHC/GRB2/SOS-1 = complex of GRB2, SHC (SHC1), Sos1
  SHC/GRB2/SOS-1 {active} = complex of GRB2, SHC (SHC1), Sos1

Step 21
Equation: SRF/SRF/TCF → SRF/SRF/TCF {active}
Location: nucleus
Catalyst: p90RSK (RPS6KA1)
Where:
  SRF/SRF/TCF = complex of TCF (HNF1A), 2 SRF
  SRF/SRF/TCF {active} = complex of TCF (HNF1A), 2 SRF
Followed by: step 22

Step 22: Gene expression
Activated by: SRF/SRF/TCF {active} [nucleus]

Genes (22): CISH, GH1, GHR, GRB2, HNF1A, INS, INSR, IRS1, JAK2, PIK3CA, PIK3R1, PLCG1, PRKCA, PRKCB, PTPN6, RPS6KA1, SHC1, SLC2A14, SOS1, SRF, STAT5A, STAT5B